Pathway figure: Shaping the Innate Immune Response Through Post-Transcriptional Regulation of Gene Expression Mediated by RNA-Binding Proteins
Paper: Shaping the Innate Immune Response Through Post-Transcriptional Regulation of Gene Expression Mediated by RNA-Binding Proteins. Anissa Guillemin, et al. Front Immunol. 2021;12:796012. PMC8787094, F1
Candidate Homo sapiens genes, from OCR of the figure and alias matching: GSDMD, ZNFX1, MAVS, OAS1, RNASEL, TLR3, TLR7, RNASET2, RNASE2, MYD88, IRF3, TLR8, RO60, CGAS, ZBP1, RIPK3, NLRP3, MLKL

Caption: RNA binding PRRs and their regulation (A) Innate immune signaling pathways triggered by RNA binding PRRs. Interaction of endosomal TLRs (TLR3, TLR7 and TLR8), cytosolic RLRs (RIG-I and MDA5) and cGAS with different RNA substrates activates IRF3/7 and NFκkB pathway in TRIF/MyD88, MAVS and STING dependent manner, respectively. This activation leads to an induction of ISGs (IFN stimulated genes) as a part of the type I IFN response. On the other hand, NLRs (e.g. NLPRP1/3) promote apoptosis speck-like protein (ASC)/caspase-mediated signaling. Caspase-dependent cleavage of Gasdermin-D (GSDM-D) and maturation of pro-IL-1β and pro-IL-18 lead to pyroptosis and inflammation, respectively. All these pathways contribute to developing cellular innate immunity and counteracting the effect of different pathogens. While LGP2 can positively (+) and negatively (–) regulate RIG-I and MDA5 pathways, LysRS inhibits the cGAS-STING pathway (, , –). (B) RNA sensing by non-PRR RBPs. Upon dsRNA binding, ZNFX1 driven type I IFN response via MAVS leads to the expression of ISGs: RIG-I and MDA5, which autoregulate their expression by a positive feedback loop. In addition, La, an autoantigen, could promote RIG-I induction upon viral RNA binding. Sensing of dsRNA structures containing stem-loops 1 and 2 (SL1 and SL2) within SARS-CoV-2 5’UTR by prenylated OAS1 promotes RNase L mediated degradation of the viral RNA and hence displays negative effect (–) on SARS-CoV-2. Ro60 interaction with Alu RNA elicits innate immunity by positively regulating TLR7 signaling. ZBP1 interaction with viral or host Z-RNA activates NLRP3 signaling by positively regulating RIPK3, which encourages the NLPRP3 pathway directly or via caspases. These pathways (along with MLKL mediated necroptosis) lead to PANoptosis or inflammatory cell death (–).
